STEP signaling pathways associated with Alzheimer's disease
Role of Striatal-Enriched Tyrosine Phosphatase in Neuronal Function. Marija Kamceva, et al. Neural Plast. 2016;2016:8136925. PMC4844879, Figure 1

STEP signaling pathways associated with Alzheimer's disease. The binding of Aβ to α7nAChRs results in activation of calcineurin (PP2B), inhibition of DARPP-32, and activation of PP1. PP1 dephosphorylates STEP61 at a regulatory serine within the substrate-binding domain (Ser221). Dephosphorylation of this serine residue increases the affinity of STEP for its substrates. In a parallel pathway, Aβ inhibits the proteasome, thereby blocking the degradation of STEP61. Both mechanisms result in an accumulation of active STEP61. The increase in active STEP61 results in increased dephosphorylation of GluN2B Tyr1472 and internalization of GluN2B-containing NMDARs. In addition, dephosphorylation of Fyn results in its inactivation. Thus, active STEP61 directly dephosphorylates GluN2B and at the same time inactivates the kinase that phosphorylates STEP61 at Tyr1472.

Automatic matches of the figure's words to Homo sapiens gene names (unchecked): FYN, PPP3CC, PPP3CA, PPP3CB, PTPN5, PPP3R2, PPP1R1B, RPS18, PPP3R1
